One subsystem of Gautam2020-Metabolic network of Thermotoga sp. Strain RQ7 (BioModels BIOMD0000001092), a genome-scale metabolic model of Thermotoga sp. RQ7: 1 reaction and 2 genes.
The model assigns no subsystems; reactions are grouped by the KEGG pathway of their KEGG reaction, so a group may be only a fragment of its pathway.

1. Acetaldehyde dehydrogenase (acetylating), EC 1.2.1.10
   Acetaldehyde + CoA + NAD -> Acetyl_CoA + H + NADH; Nicotinamide adenine dinucleotide - reduced  (cytosol)
   Genes: TRQ7_RS00035 and TRQ7_RS04350

Genes: TRQ7_RS00035, TRQ7_RS04350

Subsystem: Xylene degradation